# 3-Methoxy-D-homoestra-1,3,5(10),8-tetraen-17abeta-ol
KEGG compound C15142

Properties
* Formula: C20H26O2
* Exact mass: 298.1933
* Mol weight: 298.4192

Cross-references
* PubChem: 17396139
* ChEBI: 79660
* NIKKAJI: J2.793.113H
